TRNT1 (tRNA nucleotidyl transferase, CCA-adding, 1)
Signalling relations curated in SPIKE. Organism: Homo sapiens.

Upstream: MYC activates (+) TRNT1 by transcription regulation. MYC putative target genes [Zeller 2006, PMID 17093053]